MNXR175150: xenobiotic-transporting ATPase

Reaction: Demycarosyl-mithramycin [side 1] + H(+) [side 2] + ADP [side 2] + phosphate [side 2] = Demycarosyl-mithramycin [side 2] + ATP [side 2] + H2O [side 2]
Mass and charge balanced. Transport between compartments.
Compounds:
- Demycarosyl-mithramycin (MNXM106722; chebi:213346), C49H70O23, charge 0, SMILES CO[C@H](C(=O)O)[C@@H]1CC2=C(C(=O)[C@H]1O[C@H]1C[C@@H](O[C@H]3C[C@@H](O[C@H]4C[C@](C)(O)[C@H](O)[C@@H](C)O4)[C@@H](O)[C@@H](C)O3)[C@H](O)[C@@H](C)O1)C(O)=C1C(=C2)C=C(O[C@H]2C[C@@H](O[C@H]3C[C@@H](O)[C@H](O)[C@@H](C)O3)[C@H](O)[C@@H](C)O2)C(C)=C1O
- H(+) (MNXM1; mnx:PROTON), H, charge 1, SMILES [H+]
- ADP (MNXM40333; chebi:456216), C10H12N5O10P2, charge -3, SMILES NC1=NC=NC2=C1N=CN2[C@@H]1O[C@H](COP(=O)([O-])OP(=O)([O-])[O-])[C@@H](O)[C@H]1O
- phosphate (MNXM9; chebi:43474), HO4P, charge -2, SMILES [H]OP(=O)([O-])[O-]
- ATP (MNXM3; chebi:30616), C10H12N5O13P3, charge -4, SMILES NC1=NC=NC2=C1N=CN2[C@@H]1O[C@H](COP(=O)([O-])OP(=O)([O-])OP(=O)([O-])[O-])[C@@H](O)[C@H]1O
- H2O (WATER; mnx:WATER), H2O, charge 0, SMILES [H]O[H]
EC numbers: 3.6.3.44 (Transferred entry: 7.6.2.2)

The same reaction in each source database:
- ModelSEED rxn18848 (xenobiotic-transporting ATPase; 3.6.3.44-RXN.ce.metaexp.CPD-14370_CPD-14370; ATP phosphohydrolase (steroid-exporting); ATP phosphohydrolase (xenobiotic-exporting); MDR protein; P-glycoprotein; PDR protein; multidrug-resistance protein; pleiotropic-drug-resistance protein; steroid-transporting ATPase): H2O [inside] + ATP [inside] + mithramycin SA [inside] = ADP [inside] + Phosphate [inside] + H+ [inside] + mithramycin SA [outside]
